MNXR152327: UDP-glucose:poly(ribitol-phosphate) beta-D-glucosyltransferase

Reaction: UDP + G10559 = UDP-D-glucose + G10558
Not balanced or not checked.
Compounds:
- UDP (MNXM1102130; keggG:G10619)
- G10559 (MNXM741520; keggG:G10559)
- UDP-D-glucose (MNXM739642; keggG:G10608)
- G10558 (MNXM740143; keggG:G10558), C5H11O7P*2, charge 0, SMILES [*]C[C@H](O)[C@H](O)[C@H](O)COP(=O)(O)O[*]
EC numbers: 2.4.1.53 (poly(ribitol-phosphate) beta-glucosyltransferase)

The same reaction in each source database:
- KEGG R06181 (UDP-glucose:poly(ribitol-phosphate) beta-D-glucosyltransferase): G10558 + UDP-D-glucose <=> G10559 + UDP
